# Aflatoxin B1 + Oxygen + NADPH + H+ <=> Aflatoxin B1-endo-8,9-epoxide + H2O + NADP+
KEGG reaction R09407

[Equation]
Aflatoxin B1 + Oxygen + NADPH + H+ <=> Aflatoxin B1-endo-8,9-epoxide + H2O + NADP+

[Compounds]
* H2O (C00001, H2O)
* NADPH (C00005, C21H30N7O17P3)
* NADP+ (C00006, C21H29N7O17P3)
* Oxygen (C00007, O2)
* H+ (C00080, H)
* Aflatoxin B1 (C06800, C17H12O6)
* Aflatoxin B1-endo-8,9-epoxide (C19595, C17H12O7)

[Substrate-product pairs]
* NADPH / NADP+ (RC00001)
* Aflatoxin B1 / Aflatoxin B1-endo-8,9-epoxide (RC02526)

[Pathways]
* Metabolism of xenobiotics by cytochrome P450 (map00980)

[Enzymes]
* unspecific monooxygenase (EC 1.14.14.1)

[Orthologs]
* cytochrome P450 family 1 subfamily A2 (CYP1A2, K07409): human CYP1A2

[Comment]
* CYP1A2
